tert-butylbicyclo-2-benzoate
Homo sapiens, Comparative Toxicogenomics Database, MeSH C046308

Interactions in context:
- tert-butylbicyclo-2-benzoate inhibits the reaction [1-(4-ethynylphenyl)-4-propyl-2,6,7-trioxabicyclo(2.2.2)octane binds to [GABRA1 protein binds to GABRB2 protein binds to GABRG2 protein]] (PMID 14637376)
- tert-butylbicyclo-2-benzoate inhibits the reaction [1-(4-ethynylphenyl)-4-propyl-2,6,7-trioxabicyclo(2.2.2)octane binds to [GABRA2 protein binds to GABRB2 protein binds to GABRG2 protein]] (PMID 14637376)

Effects on cell and tissue processes:
- tert-butylbicyclo-2-benzoate results in decreased gamma-aminobutyric acid signaling pathway, in Brain, Subcellular Fractions (PMID 2993847)
